ITPR1-MRVI1-PDE5A-PRKG1 complex
Homo sapiens, CORUM

Human platelets contain a protein complex consisting of IP(3)R1, IRAG, and PKG1beta. PDE5 is an integral component of this complex. The compartmentation and compartment-specific regulation of PDE5 by protein kinase G allows a selective cGMP-mediated regulation of platelet functions (PMID: 18757735).

Synonyms: IP3R1-IRAG-PKG-PDE5 complex
Functions: 3',5'-cyclic-nucleotide phosphodiesterase activity; cGMP-dependent protein kinase activity; inositol 1,4,5-trisphosphate-gated calcium channel activity; cGMP-mediated signaling; inositol 1,4,5 trisphosphate binding
Disease: PDE5 is involved in thrombosis (PMID: 18757735). It is the target of sildenafil (Viagra TM), tadalafil (Cialis TM), and vardenafil (LevitraTM), all of which are in use for treatment of maladies associated with vascular disease (PMID: 15677448).
Drugs: Sildenafil inhibits thrombin-induced Ca2+  release and impacts platelet function without increasing platelet cGMP (PMID: 18757735). In PDE5 holoenzyme, allosteric cGMP binding increases the catalytic site binding affinity for the inhibitors sildenafil, tadalafil, and vardenafil (PMID: 15677448). Dipyridamole is a potential pharmacological agent to prevent vascular stenosis because of its antiproliferative properties. Dipyridamole caused an enrichment of cells in G(0)/G(1) and a corresponding reduction of cells in S phase. It primarily targets PDE5, the major cGMP hydrolyzing enzyme in vascular smooth muscle (PMID: 17169124). Neuroprotective efficacy of dipyridamole in human patients appears unlikely, since it does not penetrate the blood-brain barrier. It has little effects on cAMP but mainly elevates cGMP levels (PMID: 28904388). Pentoxifylline (PTX) is nonspecific PDE inhibitor, e.g. known to stimulate sperm motility in vitro and has been used to treat sperm prior to insemination (PMID: 29256125).
Cell line: human platelets
Purification: coimmunoprecipitation; far western blotting
Reference: PMID 18757735

Subunits (4):
- IRAG1 (inositol 1,4,5-triphosphate receptor associated 1): Inositol 1,4,5-triphosphate receptor associated 1
- ITPR1 (inositol 1,4,5-trisphosphate receptor type 1): Inositol 1,4,5-trisphosphate-gated calcium channel ITPR1
- PDE5A (phosphodiesterase 5A): cGMP-specific 3',5'-cyclic phosphodiesterase
- PRKG1 (protein kinase cGMP-dependent 1): cGMP-dependent protein kinase 1
